Reaction: loganin (MNXM1570) + [Reduced NADPH---hemoprotein reductase] (MNXM728239) + O2 (MNXM735438) = [Oxidized NADPH---hemoprotein reductase] (MNXM729103) + secologanin (MNXM823) + 2 H2O (WATER)
Not balanced or not checked.

The same reaction in each source database:
- KEGG: Loganin + [Reduced NADPH---hemoprotein reductase] + Oxygen <=> Secologanin + [Oxidized NADPH---hemoprotein reductase] + 2 H2O

Names: loganin,[reduced NADPH---hemoprotein reductase]:oxygen oxidoreductase (ring-cleaving); secologanin synthase
EC numbers: 1.14.19.62 (secologanin synthase)
Source identifiers: KEGG R03555
MetaNetX MNXR148223
